Operon: ynjE
Organism: Escherichia coli K-12 MG1655
Source: RegulonDB 14.5
Location: 1839467-1840774, forward strand
Promoter sequences: the transcription start is the capital letter

Genes in order:
1. ynjE (b1757): rhodanese-like sulfurtransferase

Transcription units:
- ynjE, from promoter ynjEp, start -27 from ynjE, sequence aattacaacaaactgcgataacgcaaagtttttctcaatgcgtcagttcagaatggcgcaCtcaaaactacaatgtcggga. Weak evidence.
